AQP9 (Homo sapiens): relations recorded in Comparative Toxicogenomics Database (part 2 of 5)
Gene-to-gene relations here were derived automatically, often by joining two papers through a shared chemical. They need not mean that one gene acts on the other.

AQP9 changes the state of DAAM1 [PMID 11972053, 19341753, 32406909]; DANCR [PMID 11972053, 19341753, 32406909]; DAPK1 [PMID 11972053, 19341753, 30177839]; DARS1 [PMID 15336539, 16968895, 19100828, 23563754, 25953102, 26598702]; DARS1-AS1 [PMID 11972053, 19341753, 32406909]; DAXX [PMID 15336539, 16968895, 17081986, 19100828, 19690170, 23563754 and 1 more]; DBF4 [PMID 11972053, 19341753, 32406909]; DBI [PMID 11972053, 19341753, 32406909]; DBNL [PMID 15336539, 15637062, 16968895, 19100828, 23563754, 25953102]; DBT [PMID 11972053, 19341753, 32406909]; DCAKD [PMID 11972053, 19341753, 32406909]; DCK [PMID 11972053, 19341753, 32406909]; DCP2 [PMID 11972053, 19341753, 32406909]; DCTD [PMID 15336539, 16968895, 19100828, 23563754, 25953102, 26598702]; DCTN3 [PMID 11972053, 19341753, 32406909]; DCTN5 [PMID 11972053, 19341753, 32406909]; DCTPP1 [PMID 11972053, 19341753, 32406909]; DCUN1D3 [PMID 15336539, 16968895, 19100828, 23563754, 25953102, 26598702]; DCUN1D5 [PMID 11972053, 19341753, 32406909]; DDHD1 [PMID 11972053, 19341753, 32406909]; DDI2 [PMID 15336539, 16968895, 19100828, 23563754, 25953102, 26598702]; DDIT3 [PMID 11972053, 19341753, 32406909]; DDIT4 [PMID 11972053, 16008523, 19341753]; DDT [PMID 11972053, 15336539, 16968895, 19100828, 19341753, 23563754 and 3 more]; DDX1 [PMID 11972053, 15336539, 16968895, 19100828, 19341753, 23563754 and 3 more].
AQP9 changes the state of DDX17 [PMID 11972053, 19341753, 32406909]; DDX3X [PMID 11972053, 19341753, 32406909]; DDX42 [PMID 11972053, 19341753, 32406909]; DDX5 [PMID 11972053, 19341753, 32406909]; DDX60 [PMID 11972053, 19341753, 32406909]; DDX60L [PMID 11972053, 19341753, 32406909]; DECR1 [PMID 11972053, 19341753, 32406909]; DENND5A [PMID 11972053, 19341753, 32406909]; DERA [PMID 11972053, 19341753, 32406909]; DFFA [PMID 11972053, 15336539, 16968895, 19100828, 19341753, 23563754 and 3 more]; DFFB [PMID 15336539, 16968895, 19100828, 23563754, 25953102, 26598702]; DGKA [PMID 11972053, 19341753, 32406909]; DGKH [PMID 11972053, 19341753, 32406909]; DGUOK [PMID 11972053, 19341753, 32406909]; DHRS1 [PMID 15336539, 16968895, 19100828, 23563754, 25953102, 26598702]; DHRS2 [PMID 11972053, 19341753, 32406909]; DHX15 [PMID 11972053, 19341753, 32406909]; DIABLO [PMID 11972053, 19341753, 32406909]; DIAPH2 [PMID 11972053, 19341753, 32406909]; DICER1 [PMID 11972053, 19341753, 32406909]; DIP2A [PMID 11972053, 19341753, 32406909]; DIP2B [PMID 11972053, 19341753, 32406909]; DLAT [PMID 11972053, 19341753, 32406909]; DLG1 [PMID 11972053, 19341753, 32406909]; DLG5 [PMID 11972053, 19341753, 32406909].
AQP9 changes the state of DLGAP1-AS2 [PMID 11972053, 19341753, 32406909]; DLST [PMID 11972053, 19341753, 32406909]; DMAC1 [PMID 11972053, 19341753, 32406909]; DMAC2 [PMID 11972053, 19341753, 32406909]; DMD [PMID 11972053, 19341753, 32406909]; DNA2 [PMID 11972053, 19341753, 32406909]; DNAAF10 [PMID 11972053, 19341753, 32406909]; DNAH1 [PMID 11972053, 19341753, 32406909]; DNAJA4 [PMID 15336539, 16968895, 19100828, 23563754, 25953102, 26598702]; DNAJB1 [PMID 11972053, 19341753, 32406909]; DNAJB11 [PMID 15336539, 16968895, 19100828, 23563754, 25953102, 26598702]; DNAJB14 [PMID 11972053, 19341753, 32406909]; DNAJC13 [PMID 11972053, 19341753, 32406909]; DNAJC7 [PMID 15336539, 16968895, 19100828, 23563754, 25953102, 26598702]; DNAL1 [PMID 11972053, 19341753, 32406909]; DNM2 [PMID 11972053, 19341753, 32406909]; DNMBP [PMID 11972053, 19341753, 32406909]; DNMT1 [PMID 15336539, 16968895, 19100828, 22558281, 23563754, 25953102]; DNMT3B [PMID 11972053, 19341753, 32406909]; DNMT3L [PMID 15336539, 16968895, 19100828, 23563754, 25953102, 26598702]; DOCK1 [PMID 11972053, 19341753, 32406909]; DOCK10 [PMID 11972053, 19341753, 32406909]; DOCK11 [PMID 11972053, 19341753, 32406909]; DOCK4 [PMID 11972053, 19341753, 32406909]; DOCK5 [PMID 11972053, 19341753, 32406909].
AQP9 changes the state of DOCK6 [PMID 11972053, 19341753, 32406909]; DOCK7 [PMID 11972053, 19341753, 32406909]; DOCK9 [PMID 11972053, 19341753, 32406909]; DOK3 [PMID 15336539, 16968895, 19100828, 23563754, 25953102, 26598702]; DOP1B [PMID 11972053, 19341753, 32406909]; DPCD [PMID 11972053, 19341753, 32406909]; DPH2 [PMID 15336539, 16968895, 19100828, 23563754, 25953102, 26598702]; DPP8 [PMID 11972053, 19341753, 32406909]; DPP9 [PMID 11972053, 19341753, 32406909]; DPY19L4 [PMID 11972053, 19341753, 32406909]; DPY30 [PMID 11972053, 19341753, 32406909]; DRG1 [PMID 11972053, 19341753, 32406909]; DROSHA [PMID 11972053, 19341753, 32406909]; DST [PMID 11972053, 19341753, 32406909]; DSTN [PMID 11972053, 19341753, 32406909]; DSTYK [PMID 11972053, 19341753, 32406909]; DTD1 [PMID 11972053, 19341753, 32406909]; DTWD1 [PMID 11972053, 19341753, 32406909]; DTYMK [PMID 11972053, 19341753, 32406909]; DUSP1 [PMID 11972053, 19341753, 32406909]; DUT [PMID 11972053, 19341753, 32406909]; DYNC1H1 [PMID 11972053, 19341753, 32406909]; DYNC1LI1 [PMID 11972053, 19341753, 32406909]; DYNC1LI2 [PMID 11972053, 19341753, 32406909]; DYNC2I2 [PMID 15336539, 16968895, 19100828, 23563754, 25953102, 26598702].
AQP9 changes the state of DYNLL1 [PMID 11972053, 19341753, 32406909]; DYNLRB1 [PMID 11972053, 19341753, 32406909]; DYRK1A [PMID 11972053, 19341753, 32406909]; DYRK2 [PMID 11972053, 19341753, 32406909]; DYSF [PMID 11972053, 19341753, 32406909]; DZIP1L [PMID 11972053, 19341753, 32406909]; E2F1 [PMID 15336539, 16968895, 19100828, 23563754, 25953102, 34042274]; E2F7 [PMID 11972053, 19341753, 32406909]; E2F8 [PMID 11972053, 19341753, 32406909]; EBP [PMID 11972053, 19341753, 32406909]; ECHS1 [PMID 11972053, 19341753, 32406909]; ECI2 [PMID 11972053, 19341753, 32406909]; ECPAS [PMID 11972053, 19341753, 32406909]; ECT2 [PMID 11972053, 19341753, 32406909]; EEA1 [PMID 11972053, 19341753, 32406909]; EEF1A1 [PMID 11972053, 19341753, 32406909]; EEF1AKMT1 [PMID 15336539, 16968895, 19100828, 23563754, 25953102, 26598702]; EEF1B2 [PMID 11972053, 15336539, 16968895, 19100828, 19341753, 23563754 and 3 more]; EEF1D [PMID 15336539, 16968895, 19100828, 23563754, 25953102, 26598702]; EEF1E1 [PMID 15336539, 16968895, 19100828, 23563754, 25953102, 26598702]; EEF1G [PMID 11972053, 19341753, 32406909]; EEIG1 [PMID 11972053, 19341753, 32406909]; EFCAB13 [PMID 15336539, 16968895, 19100828, 23563754, 25953102, 26598702]; EFEMP1 [PMID 11972053, 19341753, 22872678]; EFHD2 [PMID 11972053, 19341753, 32406909].
AQP9 changes the state of EFR3A [PMID 11972053, 19341753, 32406909]; EGF [PMID 11972053, 19341753, 31773452]; EGFR [PMID 11972053, 15336539, 16968895, 19100828, 19341753, 23563754 and 3 more]; EGR1 [PMID 11972053, 19341753, 32406909]; EHMT1 [PMID 11972053, 19341753, 32406909]; EIF1 [PMID 11972053, 19341753, 32406909]; EIF1AY [PMID 11972053, 19341753, 32406909]; EIF1B [PMID 11972053, 19341753, 32406909]; EIF2AK2 [PMID 11972053, 15336539, 16968895, 19100828, 19341753, 23563754 and 3 more]; EIF2D [PMID 11972053, 19341753, 32406909]; EIF2S1 [PMID 11972053, 15336539, 16968895, 19100828, 19341753, 23563754 and 3 more]; EIF2S2 [PMID 11972053, 19341753, 32406909]; EIF3A [PMID 11972053, 19341753, 32406909]; EIF3E [PMID 11972053, 19341753, 32406909]; EIF3F [PMID 11972053, 19341753, 32406909]; EIF3G [PMID 11972053, 19341753, 32406909]; EIF3I [PMID 11972053, 19341753, 32406909]; EIF3K [PMID 11972053, 19341753, 32406909]; EIF3L [PMID 11972053, 19341753, 32406909]; EIF3M [PMID 11972053, 19341753, 32406909]; EIF4B [PMID 15336539, 16968895, 19100828, 23563754, 25953102, 26598702]; EIF4E [PMID 11972053, 12781867, 19341753]; EIF4E3 [PMID 11972053, 19341753, 32406909]; EIF4EBP1 [PMID 11972053, 19341753, 32406909]; EIF4G1 [PMID 11972053, 12781867, 19341753, 32406909].
AQP9 changes the state of EIF4G2 [PMID 15336539, 16968895, 18491231, 19100828, 23563754, 25953102]; EIF4G3 [PMID 11972053, 19341753, 32406909]; EIF4H [PMID 11972053, 19341753, 32406909]; EIF5A [PMID 11972053, 19341753, 32406909]; EIF6 [PMID 11972053, 19341753, 32406909]; EIPR1 [PMID 11972053, 19341753, 32406909]; ELAVL1 [PMID 15336539, 16968895, 19100828, 21649584, 23563754, 25953102]; ELF1 [PMID 11972053, 19341753, 32406909]; ELK1 [PMID 11972053, 16008523, 19341753]; ELK3 [PMID 11972053, 19341753, 32406909]; ELL2 [PMID 11972053, 19341753, 32406909]; ELOB [PMID 11972053, 19341753, 32406909]; ELOC [PMID 11972053, 19341753, 32406909]; EMC2 [PMID 11972053, 19341753, 32406909]; EMC7 [PMID 11972053, 19341753, 32406909]; EMD [PMID 11972053, 19341753, 32406909]; EMG1 [PMID 11972053, 19341753, 32406909]; EML1 [PMID 11972053, 19341753, 32406909]; EMP2 [PMID 11972053, 19341753, 32406909]; EMSY [PMID 11972053, 19341753, 32406909]; ENAH [PMID 11972053, 19341753, 32406909]; ENO1 [PMID 11972053, 19341753, 32406909]; ENSA [PMID 11972053, 19341753, 32406909]; ENY2 [PMID 11972053, 19341753, 32406909]; EP300 [PMID 11972053, 15031205, 15336539, 16968895, 19100828, 19341753 and 4 more].
AQP9 changes the state of EP400 [PMID 11972053, 19341753, 32406909]; EPB41L3 [PMID 11972053, 19341753, 32406909]; EPB41L4A-AS1 [PMID 11972053, 19341753, 32406909]; EPB41L5 [PMID 11972053, 19341753, 32406909]; EPC2 [PMID 11972053, 19341753, 32406909]; EPCIP [PMID 11972053, 19341753, 32406909]; EPG5 [PMID 11972053, 19341753, 32406909]; EPHA4 [PMID 11972053, 19341753, 32406909]; EPRS1 [PMID 11972053, 19341753, 32406909]; ERAL1 [PMID 11972053, 19341753, 32406909]; ERC1 [PMID 11972053, 19341753, 32406909]; ERCC6 [PMID 11972053, 19341753, 32406909]; ERCC6L [PMID 11972053, 19341753, 32406909]; ERG28 [PMID 11972053, 19341753, 32406909]; ERH [PMID 11972053, 19341753, 32406909]; ERI3 [PMID 11972053, 19341753, 32406909]; ERMP1 [PMID 11972053, 19341753, 32406909]; ERN1 [PMID 11972053, 19341753, 32406909]; ERP29 [PMID 11972053, 19341753, 32406909]; ESCO1 [PMID 11972053, 19341753, 32406909]; ESCO2 [PMID 11972053, 19341753, 32406909]; ESD [PMID 11972053, 19341753, 32406909]; ESPL1 [PMID 11972053, 19341753, 32406909]; ESR1 [PMID 11014213, 11972053, 15336539, 15963345, 16968895, 19100828 and 4 more]; ESYT1 [PMID 11972053, 19341753, 32406909].
AQP9 changes the state of ETFA [PMID 11972053, 19341753, 32406909]; ETFB [PMID 11972053, 19341753, 32406909]; ETS1 [PMID 11972053, 19341753, 30177839]; ETS2 [PMID 11972053, 19341753, 32406909]; ETV1 [PMID 11972053, 19341753, 32406909]; ETV3 [PMID 11972053, 19341753, 32406909]; ETV5 [PMID 11972053, 19341753, 32406909]; EVA1A [PMID 11972053, 19341753, 32406909]; EVA1B [PMID 11972053, 19341753, 32406909]; EVC [PMID 11972053, 19341753, 32406909]; EVPL [PMID 11972053, 19341753, 32406909]; EXOC2 [PMID 11972053, 19341753, 32406909]; EXOC4 [PMID 11972053, 19341753, 32406909]; EXOC5 [PMID 15336539, 16968895, 19100828, 23563754, 25953102, 26598702]; EXOC6B [PMID 11972053, 19341753, 32406909]; EXOSC1 [PMID 11972053, 19341753, 32406909]; EXOSC5 [PMID 15336539, 16968895, 19100828, 23563754, 25953102, 26598702]; EXOSC8 [PMID 11972053, 19341753, 32406909]; EYA1 [PMID 11972053, 19341753, 32406909]; EYA4 [PMID 11972053, 19341753, 32406909]; EZH2 [PMID 15336539, 16968895, 19100828, 23563754, 25953102, 30612216]; FABP4 [PMID 11972053, 19341753, 32406909]; FABP5 [PMID 11972053, 19341753, 32406909]; FAM120A [PMID 11972053, 19341753, 32406909]; FAM13B [PMID 11972053, 19341753, 32406909].
AQP9 changes the state of FAM162A [PMID 11972053, 19341753, 32406909]; FAM168A [PMID 11972053, 19341753, 32406909]; FAM20B [PMID 11972053, 19341753, 32406909]; FAM210A [PMID 11972053, 19341753, 32406909]; FAM210B [PMID 11972053, 19341753, 32406909]; FAM220A [PMID 11972053, 19341753, 32406909]; FAM53B [PMID 11972053, 19341753, 32406909]; FAM83D [PMID 11972053, 19341753, 32406909]; FAM86DP [PMID 11972053, 19341753, 32406909]; FAM86EP [PMID 11972053, 19341753, 32406909]; FAM91A1 [PMID 11972053, 19341753, 32406909]; FAM9C [PMID 15336539, 16968895, 19100828, 23563754, 25953102, 26598702]; FANCD2 [PMID 11972053, 19341753, 32406909]; FANCI [PMID 11972053, 19341753, 32406909]; FANCL [PMID 11972053, 19341753, 28535027]; FAR1 [PMID 11972053, 19341753, 32406909]; FARP1 [PMID 11972053, 19341753, 32406909]; FARSB [PMID 11972053, 19341753, 32406909]; FAS [PMID 11972053, 19341753, 32406909]; FASN [PMID 11972053, 19341753, 32406909]; FAT4 [PMID 11972053, 19341753, 32406909]; FAU [PMID 11972053, 19341753, 32406909]; FBF1 [PMID 11972053, 19341753, 32406909]; FBL [PMID 11972053, 19341753, 32406909]; FBN1 [PMID 11972053, 19341753, 32406909].
AQP9 changes the state of FBN2 [PMID 11972053, 19341753, 32406909]; FBRSL1 [PMID 11972053, 19341753, 32406909]; FBXL20 [PMID 11972053, 19341753, 32406909]; FBXO42 [PMID 11972053, 19341753, 32406909]; FBXW11 [PMID 11972053, 19341753, 32406909]; FBXW8 [PMID 11972053, 19341753, 32406909]; FCGBP [PMID 11972053, 19341753, 32406909]; FCHO2 [PMID 11972053, 19341753, 32406909]; FCHSD1 [PMID 11972053, 19341753, 32406909]; FDFT1 [PMID 11972053, 19341753, 32406909]; FDPS [PMID 11972053, 19341753, 32406909]; FDX1 [PMID 11972053, 19341753, 32406909]; FEM1C [PMID 11972053, 19341753, 32406909]; FEN1 [PMID 11972053, 19341753, 32406909]; FER [PMID 11972053, 19341753, 32406909]; FER1L4 [PMID 11972053, 19341753, 32406909]; FERD3L [PMID 15336539, 16968895, 19100828, 23563754, 25953102, 26598702]; FGL1 [PMID 15336539, 16968895, 19100828, 23563754, 25953102, 26598702]; FHIP1A [PMID 11972053, 19341753, 32406909]; FHL2 [PMID 11972053, 19341753, 32406909]; FIGN [PMID 11972053, 19341753, 32406909]; FIGNL1 [PMID 11972053, 19341753, 32406909]; FIS1 [PMID 11972053, 19341753, 32406909]; FKBP1A [PMID 11972053, 19341753, 32406909]; FKBP5 [PMID 15336539, 16968895, 19100828, 23563754, 25953102, 26598702].
AQP9 changes the state of FKTN [PMID 11972053, 19341753, 32406909]; FLNA [PMID 11972053, 19341753, 32406909]; FLNB [PMID 11972053, 19341753, 32406909]; FLNC [PMID 11972053, 19341753, 32406909]; FLT3 [PMID 15336539, 16968895, 19100828, 23563754, 25953102, 32284743]; FLYWCH1 [PMID 11972053, 19341753, 32406909]; FMN2 [PMID 11972053, 19341753, 32406909]; FMNL2 [PMID 11972053, 19341753, 32406909]; FMR1 [PMID 11972053, 19341753, 32406909]; FN1 [PMID 11972053, 19341753, 32406909]; FN3KRP [PMID 11972053, 19341753, 32406909]; FNBP1 [PMID 11972053, 19341753, 32406909]; FNBP1L [PMID 11972053, 19341753, 32406909]; FNDC11 [PMID 11972053, 15336539, 16968895, 19100828, 19341753, 23563754 and 3 more]; FNIP1 [PMID 11972053, 19341753, 32406909]; FOS [PMID 11972053, 15336539, 16968895, 18822310, 19100828, 19341753 and 3 more]; FOXA1 [PMID 11972053, 19341753, 32406909]; FOXJ2 [PMID 11972053, 19341753, 32406909]; FOXK1 [PMID 11972053, 19341753, 32406909]; FOXN2 [PMID 11972053, 19341753, 32406909]; FOXO3 [PMID 11972053, 19341753, 32406909]; FRG1 [PMID 11972053, 19341753, 32406909]; FRS2 [PMID 11972053, 19341753, 32406909]; FRYL [PMID 11972053, 19341753, 32406909]; FSCN1 [PMID 15336539, 16968895, 19100828, 23563754, 25953102, 26598702].
AQP9 changes the state of FST [PMID 15336539, 16968895, 19100828, 23563754, 25953102, 26598702]; FSTL3 [PMID 11972053, 19341753, 32406909]; FTH1 [PMID 15336539, 16968895, 19100828, 23563754, 25953102, 26598702]; FTL [PMID 11972053, 19341753, 32406909]; FUBP3 [PMID 11972053, 19341753, 32406909]; FUNDC1 [PMID 11972053, 19341753, 32406909]; FUS [PMID 28798983, 31585128]; FXN [PMID 11972053, 19341753, 32406909]; G0S2 [PMID 11972053, 19341753, 32406909]; G2E3 [PMID 11972053, 19341753, 32406909]; G3BP1 [PMID 11972053, 19341753, 32406909]; G3BP2 [PMID 11972053, 19341753, 32406909]; G6PC3 [PMID 11972053, 19341753, 32406909]; G6PD [PMID 15336539, 16968895, 19100828, 23563754, 25953102, 26598702]; GABARAP [PMID 11972053, 19341753, 32406909]; GABBR1 [PMID 11972053, 19341753, 32406909]; GABRA3 [PMID 11972053, 19341753, 32406909]; GADD45GIP1 [PMID 11972053, 19341753, 32406909]; GALC [PMID 11972053, 19341753, 32406909]; GALE [PMID 15336539, 16968895, 19100828, 23563754, 25953102, 26598702]; GALK1 [PMID 15336539, 16968895, 19100828, 23563754, 25953102, 26598702]; GALK2 [PMID 11972053, 15336539, 16968895, 19100828, 19341753, 23563754 and 3 more]; GAN [PMID 11972053, 19341753, 32406909]; GAPDH [PMID 15336539, 16968895, 19100828, 23563754, 25953102, 26598702]; GAPVD1 [PMID 11972053, 19341753, 32406909].
AQP9 changes the state of GAR1 [PMID 11972053, 19341753, 32406909]; GART [PMID 15336539, 16968895, 19100828, 23563754, 25953102, 26598702]; GAS2 [PMID 15336539, 16968895, 19100828, 23563754, 25953102, 26598702]; GAS5 [PMID 11972053, 19341753, 32406909]; GAS8-AS1 [PMID 15336539, 16968895, 19100828, 23563754, 25953102, 26598702]; GATA3 [PMID 15336539, 16968895, 19080345, 19100828, 23563754, 25953102]; GATA6 [PMID 11972053, 19341753, 32406909]; GBF1 [PMID 11972053, 19341753, 32406909]; GBP5 [PMID 15336539, 16968895, 19100828, 23563754, 25953102, 26598702]; GCA [PMID 11972053, 19341753, 32406909]; GCK [PMID 15336539, 16968895, 19100828, 23563754, 25953102, 26598702]; GCLC [PMID 11972053, 19341753, 32406909]; GCN1 [PMID 11972053, 19341753, 32406909]; GDF15 [PMID 11972053, 19341753, 32406909]; GDI1 [PMID 15336539, 16968895, 19100828, 23563754, 25953102, 26598702]; GDI2 [PMID 11972053, 15336539, 16968895, 19100828, 19341753, 23563754 and 3 more]; GEM [PMID 11972053, 19341753, 32406909]; GEMIN2 [PMID 11972053, 19341753, 32406909]; GEMIN6 [PMID 11972053, 19341753, 32406909]; GFM1 [PMID 11972053, 19341753, 32406909]; GFPT1 [PMID 11972053, 19341753, 32406909]; GFUS [PMID 15336539, 16968895, 19100828, 23563754, 25953102, 26598702]; GGA1 [PMID 15336539, 16968895, 19100828, 23563754, 25953102, 26598702]; GGA3 [PMID 15336539, 16968895, 19100828, 23563754, 25953102, 26598702]; GGCT [PMID 11972053, 19341753, 32406909].
AQP9 changes the state of GGH [PMID 11972053, 19341753, 32406909]; GHITM [PMID 11972053, 19341753, 32406909]; GIHCG [PMID 11972053, 19341753, 32406909]; GINS2 [PMID 11972053, 19341753, 32406909]; GINS3 [PMID 11972053, 19341753, 32406909]; GK [PMID 11972053, 19341753, 32406909]; GKN1 [PMID 15336539, 16968895, 19100828, 23563754, 25953102, 26598702]; GLCCI1 [PMID 11972053, 19341753, 32406909]; GLI3 [PMID 15336539, 16968895, 19100828, 23563754, 25953102, 27793025]; GLIPR2 [PMID 11972053, 19341753, 32406909]; GLIS1 [PMID 11972053, 19341753, 32406909]; GLO1 [PMID 11972053, 19341753, 32406909]; GLRX3 [PMID 11972053, 19341753, 32406909]; GLRX5 [PMID 11972053, 19341753, 32406909]; GLTP [PMID 15336539, 16968895, 19100828, 23563754, 25953102, 26598702]; GLUD1 [PMID 11972053, 19341753, 32406909]; GLUL [PMID 15336539, 16968895, 19100828, 23563754, 25953102, 26598702]; GMCL1 [PMID 11972053, 19341753, 32406909]; GMPPA [PMID 11972053, 19341753, 32406909]; GMPS [PMID 15336539, 16968895, 19100828, 23563754, 25953102, 26598702]; GNAI2 [PMID 11972053, 19341753, 32406909]; GNAI3 [PMID 11972053, 19341753, 32406909]; GNB2 [PMID 11972053, 19341753, 32406909]; GNE [PMID 11972053, 19341753, 32406909]; GNG10 [PMID 11972053, 19341753, 32406909].
AQP9 changes the state of GNG11 [PMID 11972053, 19341753, 32406909]; GNPAT [PMID 11972053, 19341753, 32406909]; GNPDA1 [PMID 11972053, 19341753, 32406909]; GNPNAT1 [PMID 11972053, 19341753, 32406909]; GNPTAB [PMID 11972053, 19341753, 32406909]; GOLGA3 [PMID 11972053, 19341753, 32406909]; GOLGA7 [PMID 11972053, 19341753, 32406909]; GOLGB1 [PMID 11972053, 19341753, 32406909]; GOLPH3 [PMID 15336539, 16968895, 19100828, 23563754, 25953102, 26598702]; GOLT1B [PMID 11972053, 19341753, 32406909]; GON4L [PMID 11972053, 19341753, 32406909]; GOPC [PMID 15336539, 16968895, 19100828, 23563754, 25953102, 26598702]; GORASP2 [PMID 11972053, 19341753, 32406909]; GOT1 [PMID 11972053, 19341753, 32406909]; GOT2 [PMID 11972053, 19341753, 32406909]; GPATCH11 [PMID 11972053, 19341753, 32406909]; GPATCH8 [PMID 11972053, 19341753, 32406909]; GPD1 [PMID 15336539, 16968895, 19100828, 23563754, 25953102, 26598702]; GPHN [PMID 11972053, 19341753, 32406909]; GPKOW [PMID 15336539, 16968895, 19100828, 23563754, 25953102, 26598702]; GPM6A [PMID 11972053, 19341753, 32406909]; GPR119 [PMID 15336539, 16968895, 19100828, 23563754, 25953102, 26598702]; GPS1 [PMID 11972053, 19341753, 32406909]; GPSM2 [PMID 11972053, 19341753, 32406909]; GPT2 [PMID 11972053, 19341753, 32406909].
AQP9 changes the state of GPX1 [PMID 11972053, 19341753, 32406909]; GPX8 [PMID 11972053, 19341753, 32406909]; GRAMD1B [PMID 11972053, 19341753, 32406909]; GRB10 [PMID 11972053, 19341753, 32406909]; GRB2 [PMID 11972053, 14674888, 19341753]; GREM1 [PMID 11972053, 19341753, 32406909]; GRHL1 [PMID 11972053, 19341753, 32406909]; GRPEL2 [PMID 11972053, 19341753, 32406909]; GSC [PMID 15336539, 16968895, 19100828, 23563754, 25953102, 26598702]; GSDMC [PMID 15336539, 16968895, 19100828, 23563754, 25953102, 26598702]; GSKIP [PMID 11972053, 19341753, 32406909]; GSN [PMID 15336539, 16968895, 19100828, 23563754, 25953102, 26598702]; GSTM3 [PMID 11972053, 19341753, 32406909]; GSTM5 [PMID 15336539, 16968895, 19100828, 23563754, 25953102, 26598702]; GSTO1 [PMID 11972053, 19341753, 32406909]; GSTP1 [PMID 11972053, 19341753, 32406909]; GSTT1 [PMID 11972053, 19341753, 32406909]; GSTZ1 [PMID 11972053, 15336539, 16968895, 19100828, 19341753, 23563754 and 3 more]; GTDC1 [PMID 11972053, 19341753, 32406909]; GTF2A1 [PMID 11972053, 19341753, 32406909]; GTF2A2 [PMID 11972053, 19341753, 32406909]; GTF2B [PMID 11972053, 19341753, 32406909]; GTF2F2 [PMID 11972053, 19341753, 32406909]; GTF2H5 [PMID 11972053, 19341753, 32406909]; GTF3C3 [PMID 11972053, 19341753, 32406909].
AQP9 changes the state of GTPBP1 [PMID 11972053, 19341753, 32406909]; GUK1 [PMID 11972053, 19341753, 32406909]; GULP1 [PMID 11972053, 19341753, 32406909]; GYG1 [PMID 11972053, 19341753, 32406909]; H1-3 [PMID 11972053, 19341753, 32406909]; H2AC20 [PMID 11972053, 19341753, 32406909]; H2ACP1 [PMID 11972053, 19341753, 32406909]; H2AX [PMID 11972053, 19341753, 32406909]; H2AZ1 [PMID 11972053, 19341753, 32406909]; H3-3A [PMID 11972053, 19341753, 32406909]; H3-3B [PMID 11972053, 19341753, 32406909]; H4C1 [PMID 11972053, 19341753, 32406909]; H4C11 [PMID 11972053, 19341753, 32406909]; H4C12 [PMID 11972053, 19341753, 32406909]; H4C13 [PMID 11972053, 19341753, 32406909]; H4C14 [PMID 11972053, 19341753, 32406909]; H4C15 [PMID 11972053, 19341753, 32406909]; H4C16 [PMID 11972053, 19341753, 32406909]; H4C2 [PMID 11972053, 19341753, 32406909]; H4C3 [PMID 11972053, 19341753, 32406909]; H4C4 [PMID 11972053, 19341753, 32406909]; H4C5 [PMID 11972053, 19341753, 32406909]; H4C6 [PMID 11972053, 19341753, 32406909]; H4C8 [PMID 11972053, 19341753, 32406909]; H4C9 [PMID 11972053, 19341753, 32406909].
AQP9 changes the state of HACE1 [PMID 11972053, 19341753, 32406909]; HACL1 [PMID 15336539, 16968895, 19100828, 23563754, 25953102, 26598702]; HAGH [PMID 15336539, 16968895, 19100828, 23563754, 25953102, 26598702]; HARS1 [PMID 15336539, 16968895, 19100828, 23563754, 25953102, 26598702]; HARS2 [PMID 15336539, 16968895, 19100828, 23563754, 25953102, 26598702]; HAT1 [PMID 11972053, 19341753, 32406909]; HAUS6 [PMID 11972053, 19341753, 32406909]; HAUS7 [PMID 11972053, 19341753, 32406909]; HAX1 [PMID 11972053, 19341753, 32406909]; HBP1 [PMID 11972053, 19341753, 32406909]; HBS1L [PMID 11972053, 19341753, 32406909]; HDAC1 [PMID 15336539, 16968895, 18210215, 19100828, 23563754, 25953102]; HDAC8 [PMID 11972053, 19341753, 32406909]; HDDC2 [PMID 11972053, 19341753, 32406909]; HEATR1 [PMID 11972053, 19341753, 32406909]; HEATR6 [PMID 11972053, 19341753, 32406909]; HEBP1 [PMID 11972053, 19341753, 32406909]; HECTD1 [PMID 11972053, 19341753, 32406909]; HECTD4 [PMID 11972053, 19341753, 32406909]; HELB [PMID 11972053, 19341753, 32406909]; HELZ [PMID 11972053, 19341753, 32406909]; HELZ2 [PMID 11972053, 19341753, 32406909]; HENMT1 [PMID 15336539, 16968895, 19100828, 23563754, 25953102, 26598702]; HERC1 [PMID 11972053, 19341753, 32406909]; HERC2 [PMID 11972053, 19341753, 32406909].
AQP9 changes the state of HERC5 [PMID 11972053, 19341753, 32406909]; HES1 [PMID 11972053, 19341753, 32406909]; HIF1A [PMID 11972053, 19341753, 32406909]; HIGD2A [PMID 11972053, 19341753, 32406909]; HIKESHI [PMID 11972053, 19341753, 32406909]; HINT1 [PMID 11972053, 19341753, 32406909]; HIP1 [PMID 11972053, 19341753, 32406909]; HIPK1 [PMID 11972053, 19341753, 32406909]; HIPK2 [PMID 11972053, 19341753, 32406909]; HIPK3 [PMID 11972053, 19341753, 32406909]; HIVEP1 [PMID 11972053, 19341753, 32406909]; HIVEP2 [PMID 11972053, 19341753, 32406909]; HK1 [PMID 11972053, 15336539, 16968895, 19100828, 19341753, 23563754 and 3 more]; HK2 [PMID 11972053, 15336539, 16968895, 19100828, 19341753, 23563754 and 3 more]; HLTF [PMID 11972053, 19341753, 32406909]; HMBOX1 [PMID 11972053, 19341753, 32406909]; HMGB1 [PMID 11972053, 15336539, 16968895, 19100828, 19341753, 23563754 and 3 more]; HMGB2 [PMID 11972053, 19341753, 32406909]; HMGB3 [PMID 11972053, 19341753, 32406909]; HMGN2 [PMID 11972053, 19341753, 32406909]; HMGN3 [PMID 11972053, 19341753, 32406909]; HMMR [PMID 11972053, 19341753, 32406909]; HMOX1 [PMID 11972053, 18550526, 19341753, 32406909]; HNMT [PMID 15336539, 16968895, 19100828, 23563754, 25953102, 26598702]; HNRNPC [PMID 11972053, 19341753, 32406909].
AQP9 changes the state of HNRNPDL [PMID 11972053, 19341753, 32406909]; HNRNPUL1 [PMID 11972053, 19341753, 32406909]; HOXB5 [PMID 11972053, 19341753, 32406909]; HPRT1 [PMID 11972053, 19341753, 32406909]; HPS3 [PMID 11972053, 19341753, 32406909]; HSBP1 [PMID 11972053, 19341753, 32406909]; HSCB [PMID 11972053, 19341753, 32406909]; HSD17B11 [PMID 11972053, 19341753, 32406909]; HSD17B7P2 [PMID 11972053, 19341753, 32406909]; HSD3B2 [PMID 15336539, 16968895, 19100828, 23563754, 25953102, 26598702]; HSPA12A [PMID 11972053, 19341753, 32406909]; HSPA13 [PMID 11972053, 19341753, 32406909]; HSPA14 [PMID 11972053, 19341753, 32406909]; HSPA1A [PMID 11972053, 19341753, 32406909]; HSPA1B [PMID 11972053, 19341753, 32406909]; HSPA6 [PMID 11972053, 19341753, 32406909]; HSPA8 [PMID 11972053, 19341753, 32406909]; HSPB1 [PMID 11972053, 19341753, 32406909]; HSPBAP1 [PMID 11972053, 19341753, 32406909]; HSPG2 [PMID 11972053, 19341753, 32406909]; HTATIP2 [PMID 11972053, 19341753, 32406909]; HTT [PMID 11972053, 19341753, 32406909]; HUS1 [PMID 11972053, 19341753, 32406909]; HUWE1 [PMID 11972053, 19341753, 32406909]; HYKK [PMID 15336539, 16968895, 19100828, 23563754, 25953102, 26598702].
AQP9 changes the state of HYLS1 [PMID 11972053, 19341753, 32406909]; IARS1 [PMID 11972053, 19341753, 32406909]; IBTK [PMID 11972053, 19341753, 32406909]; IDH1 [PMID 11972053, 19341753, 32406909]; IDH2 [PMID 11972053, 19341753, 32406909]; IDNK [PMID 15336539, 16968895, 19100828, 23563754, 25953102, 26598702]; IER2 [PMID 11972053, 19341753, 32406909]; IER3IP1 [PMID 11972053, 19341753, 32406909]; IFI44 [PMID 11972053, 19341753, 32406909]; IFIH1 [PMID 11972053, 19341753, 32406909]; IFIT1 [PMID 11972053, 19341753, 32406909]; IFIT2 [PMID 11972053, 19341753, 32406909]; IFIT3 [PMID 11972053, 19341753, 32406909]; IFNB1 [PMID 11972053, 19341753, 32406909]; IFT172 [PMID 11972053, 19341753, 32406909]; IFT22 [PMID 11972053, 19341753, 32406909]; IFT43 [PMID 11972053, 19341753, 32406909]; IFT81 [PMID 11972053, 19341753, 32406909]; IFTAP [PMID 11972053, 19341753, 32406909]; IGBP1 [PMID 11972053, 19341753, 32406909]; IGF2BP1 [PMID 11972053, 19341753, 32406909]; IGF2R [PMID 11972053, 19341753, 32406909]; IGFBP2 [PMID 15336539, 16968895, 19100828, 23563754, 25953102, 26598702]; IGHA1 [PMID 15336539, 16968895, 19100828, 23563754, 25953102, 26598702]; IGHV1-69 [PMID 15336539, 16968895, 19100828, 23563754, 25953102, 26598702].
AQP9 changes the state of IGKC [PMID 15336539, 16968895, 19100828, 23563754, 25953102, 26598702]; IGKV1-5 [PMID 15336539, 16968895, 19100828, 23563754, 25953102, 26598702]; IGL [PMID 15336539, 16968895, 19100828, 23563754, 25953102, 26598702]; IGLV3-21 [PMID 15336539, 16968895, 19100828, 23563754, 25953102, 26598702]; IGLV3-25 [PMID 15336539, 16968895, 19100828, 23563754, 25953102, 26598702]; IKBKB [PMID 10967126, 11972053, 19341753, 30177839]; IL12A [PMID 11972053, 19341753, 25680285]; IL12B [PMID 11972053, 19341753, 25680285]; IL13 [PMID 15336539, 16968895, 19080345, 19100828, 23563754, 25953102]; IL18 [PMID 11972053, 15336539, 16968895, 19100828, 19341753, 23563754 and 3 more]; IL1B [PMID 15336539, 16968895, 19100828, 21051542, 21078271, 23253724 and 4 more]; IL1F10 [PMID 15336539, 16968895, 19100828, 23563754, 25953102, 26598702]; IL1RN [PMID 15336539, 16968895, 19100828, 23563754, 25953102, 26598702]; IL23A [PMID 11972053, 19341753, 25680285]; IL24 [PMID 11972053, 19341753, 32406909]; IL36A [PMID 15336539, 16968895, 19100828, 23563754, 25953102, 26598702]; IL3RA [PMID 15336539, 16968895, 19100828, 23563754, 25953102, 26598702]; IL6 [PMID 15336539, 16968895, 19100828, 23563754, 24140498, 25196641 and 2 more]; IL6R [PMID 11972053, 19341753, 32406909]; IL7R [PMID 11972053, 19341753, 32406909]; ILF2 [PMID 11972053, 19341753, 32406909]; ILKAP [PMID 15336539, 16968895, 19100828, 23563754, 25953102, 26598702]; IMMP2L [PMID 11972053, 19341753, 32406909]; IMPA1 [PMID 11972053, 19341753, 32406909]; IMPACT [PMID 11972053, 19341753, 32406909].
AQP9 changes the state of INCENP [PMID 11972053, 19341753, 32406909]; ING1 [PMID 11972053, 19341753, 32406909]; ING4 [PMID 11972053, 19341753, 32406909]; INIP [PMID 11972053, 19341753, 32406909]; INO80 [PMID 11972053, 19341753, 32406909]; INO80C [PMID 11972053, 19341753, 32406909]; INPP1 [PMID 11972053, 19341753, 32406909]; INPPL1 [PMID 11972053, 19341753, 32406909]; INS [PMID 11972053, 19341753, 31555879]; INTS1 [PMID 11972053, 19341753, 32406909]; INTS8 [PMID 11972053, 19341753, 32406909]; INTS9 [PMID 11972053, 19341753, 32406909]; IPMK [PMID 11972053, 19341753, 32406909]; IPO5 [PMID 11972053, 19341753, 32406909]; IPO7 [PMID 11972053, 19341753, 32406909]; IPO8 [PMID 11972053, 19341753, 32406909]; IPW [PMID 11972053, 19341753, 32406909]; IQGAP1 [PMID 11972053, 19341753, 32406909]; IQGAP3 [PMID 11972053, 19341753, 32406909]; IRAK2 [PMID 11972053, 19341753, 32406909]; ISCA2 [PMID 11972053, 19341753, 32406909]; ISG20 [PMID 11972053, 19341753, 32406909]; ISOC2 [PMID 11972053, 19341753, 32406909]; ITCH [PMID 11972053, 19341753, 32406909]; ITGAE [PMID 11972053, 19341753, 32406909].
AQP9 changes the state of ITGB1BP1 [PMID 11972053, 19341753, 32406909]; ITPR1 [PMID 11972053, 19341753, 32406909]; ITPR3 [PMID 11972053, 19341753, 32406909]; ITPRID2 [PMID 11972053, 19341753, 32406909]; ITPRIPL2 [PMID 11972053, 19341753, 32406909]; ITSN1 [PMID 11972053, 19341753, 32406909]; JADE1 [PMID 11972053, 19341753, 32406909]; JADE3 [PMID 11972053, 19341753, 32406909]; JAG1 [PMID 11972053, 19341753, 32406909]; JAK1 [PMID 11972053, 19341753, 32406909]; JDP2 [PMID 11972053, 19341753, 32406909]; JKAMP [PMID 11972053, 19341753, 32406909]; JMJD1C [PMID 11972053, 19341753, 32406909]; JMY [PMID 11972053, 19341753, 32406909]; JOSD2 [PMID 15336539, 16968895, 19100828, 23563754, 25953102, 26598702]; JPX [PMID 11972053, 19341753, 32406909]; JUN [PMID 15336539, 16968895, 18822310, 19100828, 20074581, 23563754 and 1 more]; JUND [PMID 11972053, 19341753, 32406909]; KANK1 [PMID 11972053, 19341753, 32406909]; KANSL1 [PMID 11972053, 19341753, 32406909]; KAT2B [PMID 11972053, 19341753, 32406909]; KAT6A [PMID 11972053, 19341753, 32406909]; KAT6B [PMID 11972053, 19341753, 32406909]; KAT7 [PMID 11972053, 19341753, 32406909]; KATNA1 [PMID 11972053, 19341753, 32406909].